asperaculane D (cpd39020) in ModelSEED biochemistry

formula C15H21O2, charge -1; SMILES CC1=CC[C@@H]2/C(=C(\C)C(=O)[O-])CC[C@@]2(C)CC1; InChIKey KFDDUAXEWGCSIT-QXFGWPSGSA-M

ChEBI 155907

Formed in:
- 3 O2 + dauca-4,7-diene + 3 reduced [NADPH--hemoprotein reductase] <=> 4 H2O + 4 H+ + asperaculane D + 3 oxidized [NADPH--hemoprotein reductase] (rxn55782)
Consumed in:
- O2 + asperaculane D + reduced [NADPH--hemoprotein reductase] <=> H2O + H+ + asperaculane E + oxidized [NADPH--hemoprotein reductase] (rxn55783)